A drug

## Properties
Source: Elettaria cardamomum
Component: 1,8-Cineole, alpha-Terpinyl acetate, Myrcene, Geraniol, Linalool, Geranial, DL-alpha-Terpineol, Sabinene, cis-Citral, Terpinolene

## Efficacy
Pharmaceutic aid (flavor)

The drug described above: Cardamom oil (NF)
KEGG drug D03403

## Classification
Risk category of Japanese OTC drugs > Third-class OTC drugs > Crude drugs > Cardamon oil
Crude drugs > Monocot plants > Zingiberaceae (ginger family)

## Comment
Zingiberaceae (ginger family) Cardamom seed volatile oil
Major component: alpha-Terpinyl acetate, 1,8-Cineole

## Cross-references
CAS: 8000-66-6
PubChem: 17397543
